Pathway figure: Canonical and non-canonical NFKB pathway
Paper: Fasciola hepatica GST downregulates NF-κB pathway effectors and inflammatory cytokines while promoting survival in a mouse septic shock model. Vasti Aguayo, et al. Sci Rep. 2019;9:2275. PMC6381083, F9
Candidate Homo sapiens genes, from OCR of the figure and alias matching: CD40, LTBR, TRAF2, MYD88, TRAF3, RELA, IRF5, RELB, 108348016

Caption: Schematic representation of canonical and non-canonical NF-κB pathway. Proteins of these pathways are up regulated once the TLRs on cells are stimulated in the presence of Klebsiella pneumoniae. The TLRs-activation culminates with the translocation of NF-κB into the nucleus followed for the pro-inflammatory cytokines genes. In the presence of nFhGST a large number of proteins participating in these signaling cascades are down regulated, which blocks the translocation of NF-κB into the nucleus and the cytokine synthesis. Red arrows indicate proteins that were downregulated by nFhGST.
